picornain 3C (EC 3.4.22.28): catalytic mechanism

The human rhinovirus 3C is a cysteine protease that is essential for the processing of the viral precursor polyprotein and release of RNA replication proteins. In UniProtKB P04936, the protease 3C portion of the chain is responsible for the cleavage of the sites: 330 - 331992 - 9931409 - 14101486 - 14871507 - 15081690 - 1691 The 3C portion of the enzyme is related by amino acid sequence to the trypsin-like serine proteases, and is a member of a novel group of cysteine proteases with a serine protease-like fold.
Reference protein: Genome polyprotein,  (P04936) of Human rhinovirus 2 (HRV-2)
Reaction: Gln-Gly (CHEBI:73848) + water (CHEBI:15377) => L-glutamine (CHEBI:18050) + glycine (CHEBI:15428)

Mechanism proposal 1 (rating 3 of 3): In rhinovirus 3C, the catalytically important residues Cys147, His50 and Glu71 form a triad related to that of the serine proteases. The highly conserved sequence Gly-X-Cys-Gly-Gly in viral C3 proteases serves to orientate the Cys147 for nucleophilic attack at the substrate carbonyl. Residue backbone amide groups are positioned to stabilise the anionic tetrahedral intermediate as part of an oxyanion hole. This resembles the mechanism of the serine protease family, suggesting more closely related mechanism to this class of enzymes, rather than that of the cysteine proteases.
Step 1. 
References: Identification of active-site residues in protease 3C of hepatitis A virus by site-directed mutagenesis. (PMID:9060667); A Structural Study of Norovirus 3C Protease Specificity: Binding of a Designed Active Site-Directed Peptide Inhibitor (PMID:21128685); Structure-assisted design of mechanism-based irreversible inhibitors of human rhinovirus 3C protease with potent antiviral activity against multiple rhinovirus serotypes (PMID:10500114); Structure of human rhinovirus 3C protease reveals a trypsin-like polypeptide fold, RNA-binding site, and means for cleaving precursor polyprotein (PMID:7515772); NMR Solution Structures of the Apo and Peptide-Inhibited Human Rhinovirus 3C Protease (Serotype 14): Structural and Dynamic Comparison† (PMID:17944485); doi:10.2174/138920307779941523; Structure–activity relationships of heteroaromatic esters as human rhinovirus 3C protease inhibitors (PMID:19464175); doi:10.1016/s0960-894x(02)00008-2; doi:10.1111/j.1539-3429.2001.tb00111.x

Catalytic residues:
- Cys1654 (Cys147 in PDB 1cqq chain A, CATH 2.40.10.10), main-N: electrostatic stabiliser
- His1547 (His40 in PDB 1cqq chain A, CATH 2.40.10.10): electrostatic stabiliser, proton shuttle (general acid/base)
- Glu1578 (Glu71 in PDB 1cqq chain A, CATH 2.40.10.10): electrostatic stabiliser, modifies pKa
- Cys1654 (Cys147 in PDB 1cqq chain A, CATH 2.40.10.10): covalent catalysis, electrostatic stabiliser, proton shuttle (general acid/base)
- Gly1652 (Gly145 in PDB 1cqq chain A, CATH 2.40.10.10), main-N: electrostatic stabiliser
